Candidate Homo sapiens genes, from OCR of the figure and alias matching: TRAF6, TLR4, MYD88, FABP4, UCP2, FABP5

Caption: FABP-driven glial “meta-inflammatory” hub. This detailed schematic illustrates the synergistic inflammatory roles of astrocytes and microglia, highlighting specific FABP-mediated signaling pathways. In Microglia: Lipopolysaccharide (LPS) binds to Toll-like receptor 4 (TLR4), recruiting the MyD88 adaptor protein and sequentially activating TRAF6 and TAK1. This initiates the downstream IKK complex, leading to the phosphorylation and degradation of IκB, thereby releasing the NF-κB transcription factor for nuclear translocation. Nuclear NF-κB drives the transcription of pro-inflammatory cytokines (e.g., TNF-α, IL-1β) and, critically, upregulates FABP4 expression. The upregulated FABP4 creates a positive feedback loop that amplifies TLR4/JNK signaling and ROS production while inhibiting the protective UCP2. In Astrocytes: FABP5 transports LCFAs into the nucleus, where they interact with PPARs, de-repressing the inhibition of NF-κB. The activated NF-κB then drives the transcription and release of cytokines such as TNF-α and IL-1β. Together, these glial cells create a Shared Neuroinflammatory Environment that is a key driver of neurodegeneration
Paper: Targeting the FABP Axis: Interplay Between Lipid Metabolism, Neuroinflammation, and Neurodegeneration. Chuantao Wu, et al. Cells. 2025 Oct;14(19). PMC12524132, F1
Pathway figure: FABP-driven glial “meta-inflammatory” hub
